Curated chemical-gene interactions, Comparative Toxicogenomics Database
Organism: Xenopus laevis

Interactions in context:
- the compound binds to and results in increased activity of AR.L protein (PMID 33049310)

Effects on cell and tissue processes:
- the compound affects positive regulation of oocyte maturation, in Oocytes (PMID 24362045)

Compound: Trenbolone Acetate (MeSH D014204)
